Ppp2r5b (MGI:MGI:2388480)
Organism: Mus musculus
Type: Gene Ontology causal activity model

Annotated activities:
- Ppp2r5b acts causally upstream of or within negative regulation of G0 to G1 transition [sequence orthology: PMID 19029245]
- Ppp2r5b acts causally upstream of or within regulation of signaling receptor activity [sequence orthology: PMID 19029245]
- Ppp2r5b acts causally upstream of or within regulation of protein autophosphorylation [sequence orthology: PMID 19029245]
- Ppp2r5b acts causally upstream of or within cellular response to growth factor stimulus [sequence orthology: PMID 19029245]
- Ppp2r5b acts causally upstream of or within positive regulation of neuron projection development [sequence orthology: PMID 19029245]
- Ppp2r5b acts causally upstream of or within positive regulation of protein-containing complex assembly [sequence orthology: PMID 19029245]
- Ppp2r5b acts causally upstream of or within regulation of protein phosphorylation [sequence orthology: PMID 19029245]
- Ppp2r5b acts causally upstream of or within positive regulation of transcription by RNA polymerase II [sequence orthology: PMID 19029245]
- Ppp2r5b acts causally upstream of or within regulation of peptidyl-tyrosine phosphorylation [sequence orthology: PMID 19029245]
- Ppp2r5b acts causally upstream of or within regulation of cell cycle [sequence orthology: PMID 19029245]
- Ppp2r5b acts causally upstream of or within positive regulation of neurotrophin TRK receptor signaling pathway [sequence orthology: PMID 19029245]